lopinavir-ritonavir drug combination
Homo sapiens, Comparative Toxicogenomics Database, MeSH C558899

Lopinavir-ritonavir drug combination results in increased expression of protein:
- APOA1, APOB, APOC3 (PMID 12646808)
- CDKN1A, LMNA, TP53 (PMID 20884875)

Lopinavir-ritonavir drug combination results in increased secretion of protein:
- CCL2, CXCL8, IL6 (PMID 20884875)

Lopinavir-ritonavir drug combination results in increased activity of protein:
- GLB1 (PMID 20884875)

Interactions in context:
- Pravastatin inhibits the reaction [lopinavir-ritonavir drug combination results in increased secretion of CCL2 protein] (PMID 20884875)
- manganese(III)-tetrakis(4-benzoic acid)porphyrin inhibits the reaction [lopinavir-ritonavir drug combination results in increased expression of CDKN1A protein] (PMID 20884875)
- Pravastatin inhibits the reaction [lopinavir-ritonavir drug combination results in increased secretion of CXCL8 protein] (PMID 20884875)
- Acetylcysteine inhibits the reaction [lopinavir-ritonavir drug combination results in increased activity of GLB1 protein] (PMID 20884875)
- FTI 277 inhibits the reaction [lopinavir-ritonavir drug combination results in increased activity of GLB1 protein] (PMID 20884875)
- manganese(III)-tetrakis(4-benzoic acid)porphyrin inhibits the reaction [lopinavir-ritonavir drug combination results in increased activity of GLB1 protein] (PMID 20884875)
- Pravastatin inhibits the reaction [lopinavir-ritonavir drug combination results in increased activity of GLB1 protein] (PMID 20884875)
- Pravastatin inhibits the reaction [lopinavir-ritonavir drug combination results in increased secretion of IL6 protein] (PMID 20884875)
- FTI 277 inhibits the reaction [lopinavir-ritonavir drug combination results in increased expression of TP53 protein] (PMID 20884875)
- manganese(III)-tetrakis(4-benzoic acid)porphyrin inhibits the reaction [lopinavir-ritonavir drug combination results in increased expression of TP53 protein] (PMID 20884875)
- Pravastatin inhibits the reaction [lopinavir-ritonavir drug combination results in increased expression of TP53 protein] (PMID 20884875)

Effects on cell and tissue processes:
- lopinavir-ritonavir drug combination results in decreased cell population proliferation, in Coronary Vessels, Endothelial Cells (PMID 20884875)
- lopinavir-ritonavir drug combination results in increased cellular senescence, in Coronary Vessels, Endothelial Cells (PMID 20884875)
- lopinavir-ritonavir drug combination results in decreased DNA replication, in Coronary Vessels, Endothelial Cells (PMID 20884875)
- lopinavir-ritonavir drug combination affects nucleus organization, in Coronary Vessels, Endothelial Cells (PMID 20884875)
- Acetylcysteine inhibits the reaction [lopinavir-ritonavir drug combination results in increased reactive oxygen species biosynthetic process], in Coronary Vessels, Endothelial Cells (PMID 20884875)
- FTI 277 inhibits the reaction [lopinavir-ritonavir drug combination results in increased reactive oxygen species biosynthetic process], in Coronary Vessels, Endothelial Cells (PMID 20884875)
- lopinavir-ritonavir drug combination results in increased reactive oxygen species biosynthetic process, in Coronary Vessels, Endothelial Cells (PMID 20884875)
- manganese(III)-tetrakis(4-benzoic acid)porphyrin inhibits the reaction [lopinavir-ritonavir drug combination results in increased reactive oxygen species biosynthetic process], in Coronary Vessels, Endothelial Cells (PMID 20884875)
- Pravastatin inhibits the reaction [lopinavir-ritonavir drug combination results in increased reactive oxygen species biosynthetic process], in Coronary Vessels, Endothelial Cells (PMID 20884875)
- [umifenovir co-treated with lopinavir-ritonavir drug combination] results in decreased viral life cycle, in Nasopharynx (PMID 32171872)
